Pathway figure: FABP5-mediated transcriptional controlling network of mitochondrial functions in PCa cells
Paper: A novel fatty acid-binding protein 5-estrogen-related receptor α signaling pathway promotes cell growth and energy metabolism in prostate cancer cells. Shogo Senga, et al. Oncotarget. 2018 Aug 3;9(60):31753-31770. PMC6114981, F7
Possible Homo sapiens genes, matched automatically to the figure's text: FABP5, MFN2, ACO2, FH
Possible Mus musculus genes, matched automatically to the figure's text: Fabp5, Mfn2, Aco2, fh

Caption: (A) FABP5-ERRα crosstalk is required for mitochondrial functions and cell proliferation in PCa cells. FABP5 activated mRNA expression of more than one metabolic gene via ERRα signaling in PCa cells. (B) FABP5 knockdown induced high energy stress (increase of AMP/ATP ratio) in PCa cells. AMPK was activated by increased AMP/ATP ratio. Moreover, autophagy, apoptosis and cell cycle arrest were induced in PCa cells transfected with siRNA against FABP5 via the AMPK-FOXO3A signaling pathway. Thus, we considered that metabolic genes regulated by FABP5-ERRα played an essential role for energy homeostasis and viability in PCa cells. These results suggested that FABP5 may be a molecular target for the antitumorigenic treatments for PCa.
